# HTCS_Man-3 regulon

Organism: Bacteroides cellulosilyticus DSM 14838
Source: RegPrecise 3
Regulator type: Transcription factor
Size: 7 genes in 2 operons
Method: comparative genomics reconstruction; positions are relative to the first gene's start codon

Regulated operons:
- manG. Site: TAATACTTTTCTGACT-(5)-GTGCGTTTTACAGCCA at -147 (score 7.4). Genes: manG (BACCELL_01894): Periplasmic alpha-mannosidase, GH38 family.
- manF3-BACCELL_01844-BACCELL_01845-BACCELL_01846-bglS-bglS. Site: TTATGTTTTTGTGACA-(5)-ATCTATTTTTATGCCA at -260 (score 9.6). Genes: manF3 (BACCELL_01843): Putative mannan endo-1,6-alpha-mannosidase, GH76 family; BACCELL_01844: Conserved hypothetical protein; BACCELL_01845: Putative acylesterase; BACCELL_01846: Putative beta-xylosidase; bglS (BACCELL_01847): Beta-D-glucoside glucohydrolase (EC 3.2.1.21); bglS (BACCELL_01848): Beta-D-glucoside glucohydrolase (EC 3.2.1.21).

Biological process: Alpha-mannans utilization
Effector: Alpha-mannans
Regulator family: [Other]
Regulator locus tag: BACCELL_01895
Regulog: HTCS_Man-3 - Bacteroidaceae
